4-Methylthiobutyl-desulfoglucosinolate
KEGG compound C17248

[Properties]
Formula: C12H23NO6S2
Exact mass: 341.0967
Mol weight: 341.45

[Reactions]
4-Methylthiobutyl-desulfoglucosinolate + 3'-Phosphoadenylyl sulfate <=> Glucoerucin + Adenosine 3',5'-bisphosphate (R08671, EC 2.8.2.-)

[Pathways]
Glucosinolate biosynthesis (map00966)
Biosynthesis of secondary metabolites (map01110)
2-Oxocarboxylic acid metabolism (map01210)

[Classification]
Glycosides > S-glycosides

[Cross-references]
PubChem: 96023655
ChEBI: 80986
NIKKAJI: J542.092J
